Pathway figure: n-3-PUFA administration decreased mRNA expression of pro-inflammatory cytokines, as documented in the TNF signaling pathway
Paper: The Ameliorating Effects of n-3 Polyunsaturated Fatty Acids on Liver Steatosis Induced by a High-Fat Methionine Choline-Deficient Diet in Mice. Václav Šmíd, et al. Int J Mol Sci. 2023 Dec;24(24). PMC10743075, F10
Automatic matches of the figure's words to Homo sapiens gene names (unchecked): TNF, FADD, CASP3, LIF, IL15, TF, TRAIP, FOS, TRADD, NEB, NOD2, MLKL, SELE, TRAF3, ALPI

Caption: n-3-PUFA administration decreased mRNA expression of pro-inflammatory cytokines, as documented in the TNF signaling pathway. KEGG pathway map of the TNF-α signaling pathway. n-3-PUFA supplementation decreased mRNA expression of pro-inflammatory cytokines (IL-1β), as well as genes responsible for leukocyte recruitment, surface receptors, intercellular signaling (Bcl3), and transcription factors (Jun); MP vs. M. M—MCD; MCD—high-fat methionine choline-deficient diet; MP—MCD + n-3-PUFAs. © Kanehisa Laboratories
